MNXR191318: aromatic desulfoglucosinolate sulfotransferase

Reaction: adenosine 3',5'-bisphosphate (MNXM1103458) + sinalbin (MNXM1112426) + H(+) (MNXM1) = 3'-phosphoadenylyl sulfate (MNXM1104555) + p-Hydroxybenzyldesulphoglucosinolate (MNXM7616)
Mass and charge balanced.
Compounds:
- adenosine 3',5'-bisphosphate (MNXM1103458; chebi:58343), C10H11N5O10P2, charge -4, SMILES NC1=NC=NC2=C1N=CN2[C@@H]1O[C@H](COP(=O)([O-])[O-])[C@@H](OP(=O)([O-])[O-])[C@H]1O
- sinalbin (MNXM1112426; metacycM:CPD-20049), C14H18NO10S2, charge -1, SMILES O=S(=O)([O-])O/N=C(/CC1=CC=C(O)C=C1)S[C@@H]1O[C@H](CO)[C@@H](O)[C@H](O)[C@H]1O
- H(+) (MNXM1; mnx:PROTON), H, charge 1, SMILES [H+]
- 3'-phosphoadenylyl sulfate (MNXM1104555; chebi:58339), C10H11N5O13P2S, charge -4, SMILES NC1=NC=NC2=C1N=CN2[C@@H]1O[C@H](COP(=O)([O-])OS(=O)(=O)[O-])[C@@H](OP(=O)([O-])[O-])[C@H]1O
- p-Hydroxybenzyldesulphoglucosinolate (MNXM7616; chebi:80982), C14H19NO7S, charge 0, SMILES OC[C@H]1O[C@@H](S/C(CC2=CC=C(O)C=C2)=N\O)[C@H](O)[C@@H](O)[C@@H]1O
EC numbers: 2.8.2.24 (aromatic desulfoglucosinolate sulfotransferase)

The same reaction in each source database:
- MetaCyc RXN-18762: 3'-phosphoadenylyl-sulfate + desulfosinalbin => adenosine 3',5'-bisphosphate + sinalbin + H+
- ModelSEED rxn46696: 3-phosphoadenylylsulfate + p-Hydroxybenzyldesulphoglucosinolate = Adenosine 3-5-bisphosphate + H+ + sinalbin
